# Rpsa
Organism: Mus musculus
Protein name: Small ribosomal subunit protein uS2

Ligands in cell-cell communication lists:
- Lama1 (Laminin subunit alpha-1): listed by Baccin 2020, Cain 2020, LIANA mouse consensus, NicheNet v1, OmniPath ligrecextra, Skelly 2018; ecm ligand; curators' verdict: not expressed; PMID 2970671
- Lama2 (Laminin subunit alpha-2): listed by Baccin 2020, Cain 2020, LIANA mouse consensus, NicheNet v1, OmniPath ligrecextra, Skelly 2018; ecm ligand; curators' verdict: correct; PMID 2970671, 11054877
- Lamb2 (Laminin subunit beta-2): listed by Baccin 2020, Cain 2020, LIANA mouse consensus, NicheNet v1, OmniPath ligrecextra, Skelly 2018; ecm ligand; curators' verdict: correct; PMID 2970671
- Prnd (Prion-like protein doppel): listed by Baccin 2020, Cain 2020, CellTalkDB, ConnectomeDB2025, LIANA mouse consensus, NicheNet v1; membrane ligand; curators' verdict: not expressed; PMID 15246873
- Dusp18 (Dual specificity protein phosphatase 18): listed by Cain 2020, NicheNet v1
- App (Amyloid-beta precursor protein): listed by LIANA mouse consensus
- Calm1 (Calmodulin-1): listed by NicheNet v1; predicted
- Fn1 (Fibronectin): listed by NicheNet v1; predicted
- Itga4 (Integrin alpha-4): listed by NicheNet v1; predicted
- Prn: listed by LIANA mouse consensus
- Pros1 (Vitamin K-dependent protein S): listed by NicheNet v1; predicted
- Rps19 (Small ribosomal subunit protein eS19): listed by NicheNet v1; predicted
- Vcam1 (Vascular cell adhesion protein 1): listed by NicheNet v1; predicted
- Yars: listed by NicheNet v1; predicted